Irani2015 - Genome-scale metabolic model of P.pastoris N-glycosylation (BioModels BIOMD0000001096): Glycosylphosphatidylinositol(GPI)-anchor biosynthesis
Organism: Komagataella pastoris
11 reactions and 22 genes.

1. Phosphatidylinositol glycan (r431)
   Dolichyl phosphate D-mannose_C26H47O9P(C5H8)n + G00149 <=> Dolichyl phosphate_C20H37O4P(C5H8)n + G00140  (golgi)
   Genes: PAS_chr2-2_0125

2. UDP-N-acetyl-D-glucosamine:phosphatidylinositol (r459)
   UDP-N-acetyl-D-glucosamine_C17H27N3O17P2 + 1-Phosphatidyl-D-myo-inositol_C11H17O13PR2 => UDP_C9H14N2O12P2 + G00143  (ER)
   Genes: (PAS_chr2-1_0303) or (PAS_chr1-4_0470)

3. N-acetylglucosaminylphosphatidylinositol deacetylase (r794)
   H2O_H2O + G00143 => G00144 + Acetate_C2H4O2  (ER)
   Genes: PAS_chr1-1_0044

4. Phosphatidylinositol glycan (r325)
   G00144 + Palmitoyl-CoA_C37H66N7O17P3S <=> G00145 + CoA_C21H36N7O16P3S  (ER)
   Genes: PAS_chr3_0369

5. Phosphatidylinositol glycan (r428)
   G00145 + Dolichyl phosphate D-mannose_C26H47O9P(C5H8)n => Dolichyl phosphate_C20H37O4P(C5H8)n + G00146  (ER)
   Genes: (PAS_chr3_0929) or (PAS_chr3_0882) or (PAS_chr3_0620) or (PAS_chr3_0999) or (PAS_chr3_0386) or (PAS_chr2-2_0036) or (PAS_chr2-2_0039) or (PAS_chr4_0471) or (PAS_chr4_0451) or (PAS_chr2-1_0549) or (PAS_chr4_0450) or (PAS_chr1-4_0696) or (PAS_chr1-4_0475) or (PAS_c034_0037)

6. Phosphatidylinositol glycan (r432)
   Dolichyl phosphate D-mannose_C26H47O9P(C5H8)n + G00149 <=> Dolichyl phosphate_C20H37O4P(C5H8)n + G00140  (ER)
   Genes: (PAS_chr3_0929) or (PAS_chr3_0882) or (PAS_chr3_0620) or (PAS_chr3_0999) or (PAS_chr3_0386) or (PAS_chr2-2_0036) or (PAS_chr2-2_0125) or (PAS_chr2-2_0039) or (PAS_chr4_0471) or (PAS_chr4_0451) or (PAS_chr2-1_0549) or (PAS_chr4_0450) or (PAS_chr1-4_0696) or (PAS_chr1-4_0475) or (PAS_chr1-4_0417)

7. Phosphatidylinositol glycan (r541)
   G00146 + Phosphatidylethanolamine_C7H12NO8PR2 => Diacylglycerol_C5H6O5R2 + G00147  (ER)

8. Phosphatidylinositol glycan (r429)
   Dolichyl phosphate D-mannose_C26H47O9P(C5H8)n + G00147 => Dolichyl phosphate_C20H37O4P(C5H8)n + G00148  (ER)
   Genes: (PAS_chr3_0929) or (PAS_chr3_0882) or (PAS_chr3_0620) or (PAS_chr3_0999) or (PAS_chr3_0386) or (PAS_chr2-2_0036) or (PAS_chr2-2_0039) or (PAS_chr4_0471) or (PAS_chr4_0451) or (PAS_chr2-1_0549) or (PAS_chr4_0450) or (PAS_chr1-4_0696) or (PAS_chr1-4_0475) or (PAS_chr1-4_0417) or (PAS_c034_0037)

9. Phosphatidylinositol glycan (r430)
   Dolichyl phosphate D-mannose_C26H47O9P(C5H8)n + G00148 => Dolichyl phosphate_C20H37O4P(C5H8)n + G00149  (ER)
   Genes: (PAS_chr3_0929) or (PAS_chr3_0882) or (PAS_chr3_0620) or (PAS_chr3_0999) or (PAS_chr3_0386) or (PAS_chr2-2_0036) or (PAS_chr2-2_0125) or (PAS_chr2-2_0039) or (PAS_chr4_0471) or (PAS_chr4_0451) or (PAS_chr2-1_0549) or (PAS_chr4_0450) or (PAS_chr1-4_0696) or (PAS_chr1-4_0475) or (PAS_chr1-4_0417)

10. Phosphatidylinositol glycan (r543)
   Phosphatidylethanolamine_C7H12NO8PR2 + G00149 => Diacylglycerol_C5H6O5R2 + G13044  (ER)
   Genes: PAS_chr1-4_0381

11. Phosphatidylinositol glycan (r542)
   Phosphatidylethanolamine_C7H12NO8PR2 + (GlcN)1(Ino(acyl)-P)1(Man)4(EtN)2(P)2_(GlcN)1 (Ino(acyl)-P)1 (Man)4 (EtN)2 (P)2 <=> Diacylglycerol_C5H6O5R2 + (GlcN)1(Ino(acyl)-P)1(Man)4(EtN)3(P)3_(GlcN)1 (Ino(acyl)-P)1 (Man)4 (EtN)3 (P)3  (cytosol)
   Genes: PAS_chr2-2_0076

Genes: PAS_chr3_0369, PAS_chr3_0929, PAS_chr3_0882, PAS_chr3_0620, PAS_chr3_0999, PAS_chr3_0386, PAS_chr2-2_0036, PAS_chr2-2_0039, PAS_chr4_0471, PAS_chr4_0451, PAS_chr2-1_0549, PAS_chr4_0450, PAS_chr1-4_0696, PAS_chr1-4_0475, PAS_c034_0037, PAS_chr1-4_0417, PAS_chr2-2_0125, PAS_chr2-1_0303, PAS_chr1-4_0470, PAS_chr2-2_0076, PAS_chr1-4_0381, PAS_chr1-1_0044